Candidate Mus musculus genes, from OCR of the figure and alias matching: gs, Gs, Grk2

Caption: Pathway detailing the activation and interaction of a GPCR with transducers, leading to sustained signaling within endosomes through the formation of megaplexes.
Paper: Signaling at the endosome: cryo‐EM structure of a GPCR–G protein–beta‐arrestin megacomplex. Anthony H. Nguyen, et al. FEBS J. 2021 Apr;288(8):2562-2569. PMC8252779, F1
Pathway figure: Signaling at the endosome: cryo‐EM structure of a GPCR–G protein–beta‐arrestin megacomplex
